A pathway in Bos taurus.

Steps of the pathway (the order is not curated; it follows the arrows of the diagram):
1. (GUCA2A, GUCA2B) leads to GUCY2E
2. GUCY2E leads to Cyclic GMP
3. Cyclic GMP leads to Myometrial Relaxation (dashed line)
4. ADM leads to (GPR182 (ACKR5), CXCR7 (ACKR3))
5. RLN1 leads to (RXFP1, RXFP2)
6. (RXFP1, RXFP2) leads to IGFBP (dashed line)
7. IGFBP leads to Cell Growth (dashed line)
8. CT (LOC514876) leads to CRCP
9. CRH leads to CRHR1
10. CRHR1 leads to GNAS
11. GNAS leads to Gbg
12. GNAS leads to Adenylyl Cyclases
13. Adenylyl Cyclases leads to Cyclic AMP
14. Cyclic AMP leads to GUCY2E (with CRHR1; dashed line)
15. Cyclic AMP leads to GUCY1A1 (dashed line)
16. Cyclic AMP leads to Myometrial Relaxation (dashed line)
17. Cyclic AMP leads to PRKAR2B:PRKACB:PRKAR2A:PRKAR1A:PRKAR1B:PRKACA complex
18. GUCY1A1 leads to Cyclic GMP
19. PRKAR2B:PRKACB:PRKAR2A:PRKAR1A:PRKAR1B:PRKACA complex inhibits MYLK2
20. PRKAR2B:PRKACB:PRKAR2A:PRKAR1A:PRKAR1B:PRKACA complex leads to (ATF4, ATF6B, ATF1, ATF5, ATF3, CREB3, ATF2, CREB1)
21. MYLK2 leads to MYLK2
22. MYLK2 + ATP leads to (MYL4, MYL2) + ADP
23. CORIN leads to GUCY2E
24. OXT leads to OXTR
25. OXTR leads to GNAQ + Gbg (with LPAR1; inhibited by (GRK4, ARRB2, GRK5, GRK6, ARRB1))
26. GNAQ leads to Phospholipase-C
27. Phospholipase-C leads to IP3
28. IP3 leads to (ITPR3, ITPR1, ITPR2)
29. (ITPR3, ITPR1, ITPR2) leads to Calcium Mobilization (dashed line)
30. Calcium Mobilization leads to PKC
31. Calcium Mobilization leads to (CALM3, CALM2, CALM1)
32. PKC inhibits (CNN1, CNN2)
33. PKC leads to MAPK (dashed line)
34. MAPK leads to CALD1
35. (CALM3, CALM2, CALM1) leads to Camk2
36. (CALM3, CALM2, CALM1) leads to MYLK2 (inhibited by Camk2)
37. LPA leads to LPAR1
38. LPAR1 inhibits Cyclic AMP (dashed line)
39. Ca2+ leads to Calcium Influx (promoted by CACNB3)
40. Calcium Influx leads to PKC
41. Ca2+ leads to Calcium Influx (promoted by SLC8A1)
42. (RAMP1, RAMP2, CRCP, RAMP3) leads to GNAS
43. RXFP2 leads to GNAS
44. CXCR7 (ACKR3) leads to GNAS
45. Na+ leads to Na+ (promoted by SLC8A1)
46. RGS inhibits GNAQ
47. (GRK5, GRK4, ARRB2, GRK6, ARRB1) inhibits GNAS
48. DGKZ inhibits DAG (http://www.ncbi.nlm.nih.gov/LocusLink/LocRpt.cgi?l=8525)
49. DAG leads to PKC
50. PKC inhibitor 1 inhibits PKC
51. (RYR1, ATP2A3, RYR2, GSTO1, RYR3, ATP2A2) leads to Calcium Mobilization (dashed line)
52. Pge2 leads to (PDE4D, PDE4B) (dashed line)
53. (PDE4D, PDE4B) inhibits Cyclic AMP
54. (NOS1, NOS3) leads to NO
55. NO leads to Myometrial Relaxation (dashed line)
56. PKIB:PKIG:PKIA complex inhibits PRKAR2B:PRKACB:PRKAR2A:PRKAR1A:PRKAR1B:PRKACA complex
57. MYL4 + ATP leads to Myometrial Contraction + ADP (inhibited by CALD1, (CNN1, CNN2); with (ACTA2, ACTG1, ACTB, ACTC1, ACTA1))
58. FOS:JUN complex -> (OXTR, GJA1) (transcription/translation) (with IL6:IL1B:MAFF complex, SP1:ETS2:NFKB1 complex, GABPB1:GABPA complex)
59. (OXTR, GJA1) leads to Myometrial Contraction (dashed line)
60. Pip2 leads to DAG

Also drawn, without a connecting line: CAMK2G:CAMK2D:CAMK2B:CAMK2A complex; PRKCZ:PRKCG:PRKCE:PRKCH:PRKCB:PRKCQ:PRKCA:PRKD1:PRKCD complex; YWHAB:YWHAH:YWHAZ:YWHAE:SFN:YWHAG:YWHAQ complex; PLCG2:PLCD1:PLCG1:PLCB3 complex; RGS1; RGS10; RGS2; RGS11; RGS3; RGS14; RGS4; RGS16; RGS5; RGS17; RGS6; RGS18; RGS7; RGS19; RGS9; RGS20; GNB1; GNGT1; GNG7; IGFBP1; ADCY1; ADCY6; GNB2; GNG2; GNG8; IGFBP2; ADCY2; ADCY7; GNB3; GNG3; GNG11; IGFBP3; ADCY3; ADCY8; GNB4; GNG4; GNG12; IGFBP4; ADCY4; ADCY9; GNB5; GNG5; GNG13; IGFBP5; ADCY5; IGFBP6

Gene products (155): RAMP1, IGFBP6, GNG13, RGS11, PRKCZ, ADCY5, RYR1, ATP2A3, ATF4, GUCY2E, PRKAR2B, PRKCG, ADCY2, PRKCE, IGFBP5, GRK4, GNB3, GNG3, PKIB, FOS, GRK5, OXTR, MYLK2, GNG12, RGS2, GNG2, RGS6, JUN, ADCY3, GNG7, PRKACB, ATF6B, ACTA2, RAMP2, ACKR5, LOC514876, ADCY8, ADCY1, ARRB2, ATF1, NOS1, RGS17, PRKCH, RYR2, RGS18, YWHAB, IL6, GRK6, CRCP, RXFP1, CNN1, YWHAH, CAMK2G, RGS7, MYL4, RGS1, PRKCB, LPAR1, RAMP3, CAMK2D, PRKCQ, NOS3, CALD1, GSTO1, CRH, PRKCA, YWHAZ, CNN2, PRKAR2A, GNB2, GNG11, IGFBP4, RYR3, RGS10, DGKZ, RGS5, ATP2A2, IGFBP2, RGS20, GNAQ, GNB5, YWHAE, OXT, PRKAR1A, RGS9, SFN, ADCY7, ATF5, PLCG2, IL1B, GNG5, ADM, RGS16, ITPR3, PRKD1, ACTG1, GNG8, RXFP2, GNB4, PRKAR1B, RGS19, ACTB, CORIN, GABPB1, PRKCD, SP1, GABPA, ADCY6, GUCA2A, ITPR1, CAMK2B, CRHR1, PDE4D, ETS2, ATF3, ADCY4, PLCD1, RGS4, RGS14, SLC8A1, GUCA2B, ARRB1, GJA1, YWHAG, CACNB3, ACKR3, IGFBP1, PKIG, PDE4B, GNGT1, PKIA, YWHAQ, CREB3, ACTC1, IGFBP3, PLCG1, GNAS, MAFF, PRKACA, CALM3, ATF2, GNG4, CALM2, ADCY9, CALM1, ACTA1, GNB1, MYL2, RGS3, ITPR2, PLCB3, CAMK2A, NFKB1, CREB1, GUCY1A1

Small molecules: ATP (CAS 1927-31-7), Cyclic AMP (HMDB0000058), ADP (CAS 58-64-0), Cyclic GMP (HMDB0001314)

Pathway name: Myometrial relaxation and contraction pathways
Organism: Bos taurus. WikiPathways WP3276.
This pathway was inferred from Homo sapiens pathway WP289 with a 96.0% conversion rate.
Classified as: signaling pathway; smooth muscle cell

This pathway illustrates signaling networks implicated in uterine muscle contraction at labor and quiescence throughout gestation (pregnancy). The muscle of the uterus, responsible for contractile activity is the myometrium. Genes in this pathway are either transcribed in myometrial muscle cells or act upon the myometrium to regulate contraction. The left half of this pathway illustrates pathways of myometrial relaxation that are active throughout normal gestation. These signaling events act to suppress coordinated contractions to prevent the early onset of labor at term, largely via activation of the adenylyl-cyclase thrhough G-protein coupled receptors. On the right side of this pathway are signaling componets involved in the activation of uterine contractions at labor, in particular, activation of calcium mobilization via Oxytocin mediated binding to the Oxytocin G-protein coupled receptor. Additional genes implicated in this pathway, based on microarray expression profiling of gestation, term and postpartum of term mice are also included (e.g., Guca2b, Rdc1, Edg2) have also been included. For a detailed description of this pathway see: http://genomebiology.com/2005/6/2/R12.

Diagram labels: Regulators of G-protein signaling (RGS); Activation via CRH and cAMP; PKC; PKC inhibitor 1; Mg2+; Transcription Factors; Phospholipase-C; Camk2; Gbg; IGFBP; Adenylyl Cyclases; Pi +; Predicted Cxn43; Nucleus; AP-1 complex; Transcriptional Regulation; Ets complex; Predicted OT-R
Notes on components:
- ADCY5: There is no SwissProt entry for a full-length sequence in mouse. This EST is from the Affymetrix Murine6500 chip.
- GUCY2E: PMID: 11854458
- ADCY2: There is no SwissProt entry for a full-length sequence in mouse. This EST is from the Affymetrix Murine6500 chip.
- PRKCE: This EST is listed on the Affymetrix Murine6500 chip. The SwissProt entry name is KPCE MOUSE.
- FOS: PMID: 10218980 PMID: 7628395 [
- JUN: PMID: 10218980
- CT (LOC514876): CRF HUMAN PMID: 11854458
- NOS1: PMID: 11854458
- RXFP1: PMID: 11809971
- NOS3: PMID: 11854458
- CRH: CRF HUMAN PMID: 11854458
- YWHAZ: PMID: 9861170 PMID: 1317796
- OXTR: Sladek SM, Westerhausen-Larson A, Roberts JM.PMID: 10377025
- RXFP2: PMID: 11809971 LGR8 MOUSE
- ADCY4: There is no SwissProt entry for a full-length sequence in mouse. This EST is from the Affymetrix Murine6500 chip.
- CXCR7 (ACKR3): PMID: 10614663
- IGFBP3: Relaxin is a member of the Insulin Growth Factor family of proteins. IGFBP-3 binds IGFII preferentially. (SwissProt).
- MAFF: OMIM: Inoue et al. (1994) demonstrated that the US-2 element in the promoter of the human oxytocin receptor gene (OXTR; 167055) binds specifically nuclear proteins from human myometrium at parturition. Using the US-2 element in a yeast 1-hybrid system to screen a human myometrium cDNA library, Kimura et al. (1999) isolated a full-length cDNA encoding the homolog of chicken MafF. Human MAFF encodes a deduced 164-amino acid protein with a predicted molecular mass of 17.8 kD. Like other small MAF proteins (e.g., MAFG, 602020), it contains an extended leucine zipper structure and lacks an N-terminal transactivating domain. Northern blot analysis showed a strong 2.6-kb signal in mRNA from term myometrium and from kidney, but not from nonpregnant myometrium. The MAFF protein is also preferentially expressed in term myometrium. The authors concluded that MAFF plays a role in OXTR gene upregulation at term.
- NFKB1: Localization of regulatory protein binding sites in the proximal region of human myometrial connexin 43 gene. Echetebu CO, Ali M, Izban MG, MacKay L, Garfield RE. PMID: 10421804
- GUCY1A1: PMID: 11854458
References:
- Aggelidou E et al. (2002) Up-regulation of nitric oxide synthase and modulation of the guanylate cyclase activity by corticotropin-releasing hormone but not urocortin II or urocortin III in cultured human pregnant myometrial cells. Proc Natl Acad Sci U S A. PMID 11854458
- M����hats C et al. (2001) Is up-regulation of phosphodiesterase 4 activity by PGE2 involved in the desensitization of beta-mimetics in late pregnancy human myometrium? J Clin Endocrinol Metab. PMID 11701706
- Salomonis N et al. (2005) Identifying genetic networks underlying myometrial transition to labor. Genome Biol. PMID 15693941